nr2e3 (ZFIN:ZDB-GENE-041114-63)
Organism: Danio rerio
Type: Gene Ontology causal activity model

Annotated activities:
- nr2e3 acts causally upstream of or within pineal gland development [mutant phenotype: PMID 27317804]
Other statements:
- nr2e3 (located in nucleus) [direct assay: PMID 15634773]